MYLK2 (myosin light chain kinase 2)
Homo sapiens, iPTMnet

Substrates (phosphorylation sites) (1):
- MEF2C (myocyte enhancer factor 2C): T80 (SIGNOR); PMID 21556048
